Type: complex
Organism: Homo sapiens

Curated causal relations that act on it:
MAPK14 (Mitogen-activated protein kinase 14) up-regulates [this complex] by phosphorylation.
  Evidence (PMID 21902831; Homo sapiens): P38 can phosphorylate the histone-lysine n-methyltransferase ezh2, the catalytic subunit of the polycomb repressive complex 2 (prc2), with phosphorylation of ezh2 necessary for prc2s association with the transcriptional repressor yy1 and subsequent chromatin remodelling.

EZH2 (Histone-lysine N-methyltransferase EZH2) is a component of [this complex].
  Evidence (PMID 16712789; Homo sapiens): Suz12 is a polycomb group protein that forms polycomb repressive complexes (prc2/3) together with eed and histone methyltransferase ezh2.

SUZ12 (Polycomb protein SUZ12) is a component of [this complex].
  Evidence (PMID 16712789; Homo sapiens): Suz12 is a polycomb group protein that forms polycomb repressive complexes (prc2/3) together with eed and histone methyltransferase ezh2.

Regulated entity: SUZ12/EZH2
Identifier: SIGNOR-C77
Members: SUZ12, EZH2